# Catalase (gene CAT, UniProt P00432, BMDBP00015)

Organism: Bos taurus
Type: enzyme
EC: 1.11.1.6
General function: Inorganic ion transport and metabolism
Specific function: Occurs in almost all aerobically respiring organisms and serves to protect cells from the toxic effects of hydrogen peroxide. Promotes growth of cells.

## Reactions
2 Hydrogen peroxide => Oxygen + 2 Water

## Associated metabolites
NADP; Iron; Hydrogen peroxide; Heme